Complex: HYAL2-WWOX complex
Species: Homo sapiens
Database: CORUM
Description: In traumatic brain injury-induced neuronal death, the HYAL2-WWOX complex was accumulated in the apoptotic nuclei of neurons in the rat brains in 24 hr post injury.
Functions: nucleus; cell death
Cell line: THP-1 cells
Purification: coimmunoprecipitation
Reference: PMID 27845895

Subunits (2):
- HYAL2 (hyaluronidase 2): Hyaluronidase-2
- WWOX (WW domain containing oxidoreductase): WW domain-containing oxidoreductase
